Curated chemical-gene interactions, Comparative Toxicogenomics Database
Organism: Mus musculus

Effects on cell and tissue processes:
- the compound affects adult walking behavior (PMID 39779230)
- the compound affects behavioral response to pain (PMID 39779230)
- the compound results in increased conditioned place preference (PMID 39779230)
- the compound results in increased dopamine secretion, neurotransmission, in Nucleus Accumbens, Extracellular Fluid (PMID 39779230)
- the compound affects grooming behavior (PMID 39779230)
- the compound affects reflex, in Ear Auricle (PMID 39779230)
- the compound affects regulation of muscle contraction, in Tail (PMID 39779230)

Compound: metonitazene (MeSH C000722656)
